Acadm (MGI:MGI:87867)
GO-CAM causal activity model. Organism: Mus musculus.

Annotated activities:
- Acadm acts causally upstream of or within carnitine metabolic process [mutant phenotype: PMID 16121256]
- Acadm acts causally upstream of or within post-embryonic development [mutant phenotype: PMID 16121256]
- Acadm acts causally upstream of or within liver development [mutant phenotype: PMID 16121256]
- Acadm acts causally upstream of or within medium-chain fatty acid catabolic process [mutant phenotype: PMID 16121256]
- Acadm acts causally upstream of or within response to cold [mutant phenotype: PMID 16121256]
- Acadm acts causally upstream of or within cardiac muscle cell differentiation (occurs in cardiac muscle tissue) [mutant phenotype: PMID 16121256]
- Acadm acts causally upstream of or within response to starvation [mutant phenotype: PMID 16121256]
- Acadm acts causally upstream of or within heart development (results in development of aorta) [mutant phenotype: PMID 16121256]
Other statements:
- Acadm (located in mitochondrion (part of brain)) [high throughput direct assay: PMID 14651853]
- Acadm (located in mitochondrion (part of heart)) [high throughput direct assay: PMID 14651853]
- Acadm (located in mitochondrion (part of liver)) [high throughput direct assay: PMID 14651853]
- Acadm (located in mitochondrion (part of metanephros)) [high throughput direct assay: PMID 14651853]
- Acadm (located in mitochondrion) [direct assay: PMID 26767982]
- Acadm (located in mitochondrion) [high throughput direct assay: PMID 18614015]